Isotretinoin
Gallus gallus, Comparative Toxicogenomics Database, MeSH D015474

Interactions in context:
- CAT protein inhibits the reaction [Isotretinoin results in increased abundance of Reactive Oxygen Species] (PMID 2175753)
